One subsystem of Published model iRS605_fixed, a genome-scale metabolic model of an organism that the file does not name: 3 reactions.
The model file names no subsystems; reactions are grouped by the subsystem or pathway that their identifiers have in BiGG, VMH, KEGG or MetaCyc, so a group may be only a fragment of its pathway.

reaction | equation | compartment | EC | gene rule | PMID
Fatty acid oxidation (tetradecanoate) | ATP + 7 CoA + 6 FAD + 6 H2O + 6 NAD+ + tetradecanoate (C14:0) => 7 Acetyl-CoA + AMP + 6 FADH2 + 6 H+ + 6 NADH + Diphosphate | cytosol | - | - | -
Fatty acid oxidation (n-C16:0) | ATP + 8 CoA + 7 FAD + 7 H2O + hexadecanoate (n-C16:0) + 7 NAD+ => 8 Acetyl-CoA + AMP + 7 FADH2 + 7 H+ + 7 NADH + Diphosphate | cytosol | - | - | -
Fatty acid oxidation (octadecanoate) | ATP + 9 CoA + 8 FAD + 8 H2O + 8 NAD+ + octadecanoate (n-C18:0) => 9 Acetyl-CoA + AMP + 8 FADH2 + 8 H+ + 8 NADH + Diphosphate | cytosol | - | - | -

Subsystem: Fatty Acid Metabolism